# breakpoint cluster region protein
KEGG ortholog K08878
Symbol: BCR1, BCR
EC: 2.7.11.1

[Pathways]
* Pathways in cancer (map05200)
* Chronic myeloid leukemia (map05220)

[Diseases]
* Chronic myeloid leukemia (H00004)

[Functional classification]
* KEGG Orthology (KO) > Brite Hierarchies > Protein families: metabolism > Protein kinases
* KEGG Orthology (KO) > Brite Hierarchies > Protein families: genetic information processing > Membrane trafficking
* Enzymes > 2. Transferases > 2.7  Transferring phosphorus-containing groups > 2.7.11  Protein-serine/threonine kinases > 2.7.11.1  non-specific serine/threonine protein kinase
* Protein kinases > Serine/threonine kinases: Other > BCR family
* Membrane trafficking > Others > Rho GTPase associated proteins > Rho GTPase-activating proteins

[Genes in model organisms]
* Homo sapiens (human): BCR
* Mus musculus (house mouse): Bcr
* Rattus norvegicus (rat): Bcr
* Danio rerio (zebrafish): si:dkey-91m11.5, bcr

[References]
* Maru Y and Witte ON. The BCR gene encodes a novel serine/threonine kinase activity within a single exon. Cell 67:459-68 (1991) PMID:1657398
